Signed pathway graph from Reactome. Organism: Homo sapiens.

Virion with CD4 bound to gp120 is a complex of CD4, Mature infectious virion
Virion with CD4 bound to gp120 activates or gives rise to (+) Virion with exposed coreceptor binding sites
Virion with exposed coreceptor binding sites activates or gives rise to (+) Virion with CD4:gp120 bound to CCR5/CXCR4
Virion with CD4:gp120 bound to CCR5/CXCR4 activates or gives rise to (+) Virion with gp41 exposed
Virion with gp41 exposed activates or gives rise to (+) Virion with gp41 fusion peptide in insertion complex; Virion with gp41 exposed
Virion with gp41 fusion peptide in insertion complex activates or gives rise to (+) Virion with gp41 forming hairpin structure
Viral core surrounded by Matrix layer is a complex of Virion with gp41 forming hairpin structure
CD4:Env gp120/gp41 hairpin complex:CCR5/CXCR4 is a complex of Virion with gp41 forming hairpin structure

Genes (3): CCR5, CD4, CXCR4

Pathway: Binding and entry of HIV virion